Organism: Drosophila ananassae (Fruit fly)

Sub-pathway: protein N(6)-(lipoyl)lysine from octanoyl-[acyl-carrier-protein]
Step 2 of 2: Lipoyl synthase, mitochondrial, gene Las, UniProt B3M996, EC 2.8.1.8
  [[Fe-S] cluster scaffold protein carrying a second [4Fe-4S](2+) cluster] + N(6)-octanoyl-L-lysyl-[protein] + 2 oxidized [2Fe-2S]-[ferredoxin] + 2 S-adenosyl-L-methionine + 4 H(+) = [[Fe-S] cluster scaffold protein] + N(6)-[(R)-dihydrolipoyl]-L-lysyl-[protein] + 4 Fe(3+) + 2 hydrogen sulfide + 2 5'-deoxyadenosine + 2 L-methionine + 2 reduced [2Fe-2S]-[ferredoxin] [RHEA:16585]
  Cofactors: [4Fe-4S] cluster
  Location: Mitochondrion
  Function: Catalyzes the radical-mediated insertion of two sulfur atoms into the C-6 and C-8 positions of the octanoyl moiety bound to the lipoyl domains of lipoate-dependent enzymes, thereby converting the octanoylated domains into lipoylated derivatives.
  Evidence for the pathway: by sequence model

Pathway: protein lipoylation via endogenous pathway (protein modification) in Drosophila ananassae (Fruit fly).
